Mnt (MGI:MGI:109150)
Organism: Mus musculus
Type: Gene Ontology causal activity model

Annotated activities:
- Mnt has DNA binding [direct assay: PMID 12970171]
- Mnt has DNA-binding transcription factor activity [mutant phenotype: PMID 12970171]
- Mnt has chromatin binding [direct assay: PMID 16103876]
- Mnt acts causally upstream of or within regulation of DNA-templated transcription [mutant phenotype: PMID 16103876]
- Mnt acts causally upstream of or within cellular senescence [mutant phenotype: PMID 12970171]
- Mnt acts causally upstream of or within negative regulation of apoptotic signaling pathway [mutant phenotype: PMID 12970171]
- Mnt acts causally upstream of or within regulation of cell cycle [mutant phenotype: PMID 12970171]
- Mnt has protein binding; input Sin3a [physical interaction: PMID 16103876]
- Mnt has protein binding; input Hdac1 [physical interaction: PMID 16103876]
- Mnt has protein binding; input Sin3b [physical interaction: PMID 16103876]
Other statements:
- Mnt (located in nucleus) [curator inference: PMID 12970171]